Pathway figure: Involvement of Met receptor pathway in aggressive behavior of colorectal cancer cells induced by parathyroid hormone-related peptide
Paper: Involvement of Met receptor pathway in aggressive behavior of colorectal cancer cells induced by parathyroid hormone-related peptide. María Belén Novoa Díaz, et al. World J Gastroenterol. 2022 Jul 14;28(26):3177-3200. PMC9331538, F10
Candidate Homo sapiens genes, from OCR of the figure and alias matching: AIMP2, PTHLH, CRK, MAPK14, MAPK1, GRAP2, AHSA1, POLDIP2, MAPK11, MAPK12, MAPK13, PTH1R, SRC, FGR, FYN, YES1, MAPK3

Caption: Possible mechanism based on the action of parathyroid hormone-related peptide in the regulation of Met gene expression and its activation. The binding of parathyroid hormone-related peptide (PTHrP) to PTHR type 1 (PTHR1) in HCT116 cells promotes the up-regulation of Met gene expression. PTHrP also induces the activation of Met through Src kinase and the mitogen-activated protein kinases (MAPKs) pathway (Erk 1/2 MAPK and p38 MAPK). Once activated, Met signaling leads to molecular changes in the tumor cell that promote events related to the aggressive behavior of colorectal cancer cells. CRC: Colorectal cancer; Erk 1/2: Extracellular signal-regulated kinases 1/2; Met: Receptor tyrosine kinase Met; P: Activators domains phosphorylated; PTHR1: Parathyroid hormone receptor type 1; PTHrP: Parathyroid hormone-related peptide.
